# Vitamin B12 + Reduced acceptor <=> Cob(I)alamin + Acceptor
KEGG reaction R13183

Equation
Vitamin B12 + Reduced acceptor <=> Cob(I)alamin + Acceptor

Compounds
* Acceptor (C00028)
* Reduced acceptor (C00030)
* Cob(I)alamin (C00853, C62H89CoN13O14P)
* Vitamin B12 (C05776, C62H88CoN13O14PR)

Enzymes
* cytidylyl-2-hydroxyethylphosphonate methyltransferase (EC 2.1.1.308)
* N-acetyldemethylphosphinothricin P-methyltransferase (EC 2.1.1.326)
* gentamicin X2 methyltransferase (EC 2.1.1.390)
* 2-(S-pantetheinyl)-carbapenam-3-carboxylate methyltransferase (EC 2.1.1.394)

Comment
* the last step of three-step reaction (see R12497, R13182+R13410+R13183, ec 2.1.1.308)
* the last step of three-step reaction (see R13411, R13182+R13412+R13183, ec 2.1.1.326)
* the last step of three-step reaction (see R13180, R13182+R11294+R13183, ec 2.1.1.390)
* the last step of three-step reaction (see R13357, R13182+R13414+R13183 / R13358, R13182+R13415+R13183, ec 2.1.1.394)

Cross-references
* RHEA: 76474
